Candidate Homo sapiens genes, from OCR of the figure and alias matching: HIF1A, EPO, LDHA, BNIP3
Candidate Mus musculus genes, from OCR of the figure and alias matching: oh, Hif1a, Epo, Ldha, Bnip3, H20

Caption: Schematic illustration of hypoxia-inducible factor-1α (HIF-1α) regulation and downstream signaling under normoxic and hypoxic conditions. Under normoxia, HIF-1α undergoes hydroxylation and proteasomal degradation via the pVHL pathway, whereas hypoxia stabilizes HIF-1α, enabling its nuclear translocation and transcriptional activation of target genes involved in angiogenesis, metabolism, cell survival, and mtROS production. Calcium overload and BNIP3 induce mitochondrial dysfunction, leading to apoptosis and cell death
Paper: Hypoxia, ROS, and HIF Signaling in I/R Injury: Implications and Future Prospects. Manish Kumar Singh, et al. Antioxidants (Basel). 2026 Feb;15(2). PMC12938460, F2
Pathway figure: Hypoxia-inducible factor-1A (HIF-1A) regulation and downstream signaling under normoxic and hypoxic conditions
